PI3K signaling pathway and related target drugs in endothelial cells
Role of PI3K in the Progression and Regression of Atherosclerosis. Yunyun Zhao, et al. Front Pharmacol. 2021;12:632378. PMC7985550, F1

The PI3K signaling pathway and related target drugs in endothelial cells. The PI3K signaling pathway affects three main factors in endothelial cells: 1. Survival and apoptosis. ① Kaempferol enhances autophagy by inhibiting PI3K/Akt/mTOR and inhibiting apoptosis. ② Scutellarin exerts antiapoptotic effects through PI3K/Akt/FOXO3a. 2. Inflammation. ③ ApoM-S1P/S1PR2 activates PI3K/Akt, which suppresses ox-LDL-induced inflammation. ④FSH/FSHR activate PI3K/Akt/mTOR/NF-κB, increase ICAM-1 expression and promote monocyte-endothelial cell adhesion 3. Oxidation. ⑤ Klotho, XJP can downregulate the expression of LOX-1 and by PI3K/Akt/eNOS/NO-mediated inhibition of the increase in ROS, resisting apoptosis. ⑥Andrographolide increases GSH and HO-1 and inhibits TNF-α-induced ROS production through PI3K/Akt/Nrf2 and PI3K/Akt/AP-1-mediated upregulation of expression. Lunasin increases HO-1 through PI3K/Akt/Nrf2.

Candidate Homo sapiens genes, from OCR of the figure and alias matching: FSHR, MTOR, ICAM1
